Reaction: Phosphorylase-limit dextrin (glycogenin-1,6{4[1,4-Glc], 4[1,4-Glc]}) (MNXM12672) [side 1] = Phosphorylase-limit dextrin (glycogenin-1,6{4[1,4-Glc], 4[1,4-Glc]}) (MNXM12672) [side 2]
Mass and charge balanced. Transport between compartments.
Compounds:
- Phosphorylase-limit dextrin (glycogenin-1,6{4[1,4-Glc], 4[1,4-Glc]}) (MNXM12672; biggM:dxtrn)

The same reaction in each source database:
- BiGG: Phosphorylase-limit dextrin (glycogenin-1,6{4[1,4-Glc], 4[1,4-Glc]}) [extracellular] = Phosphorylase-limit dextrin (glycogenin-1,6{4[1,4-Glc], 4[1,4-Glc]}) [cytosol]
- BiGG: Phosphorylase-limit dextrin (glycogenin-1,6{4[1,4-Glc], 4[1,4-Glc]}) [model boundary] = Phosphorylase-limit dextrin (glycogenin-1,6{4[1,4-Glc], 4[1,4-Glc]}) [extracellular]

Names: Transport of Phosphorylase-Limit Dextrin; Exchange of Phosphorylase-Limit Dextrin

Source identifiers: BiGG DXTRNt, BiGG EX_dxtrn_e
MetaNetX MNXR156031
